Amino-Hydroxybenzoyl-Acps (cpd22370) in ModelSEED biochemistry

formula C21H31N4O10PR2S, charge 0; SMILES *[NH2+][C@@H](COP(=O)([O-])OCC(C)(C)[C@@H](O)C(=O)NCCC(=O)NCCSC(=O)c1cc(N)cc(O)c1)C(*)=O

Synonyms: 3-amino-5-hydroxybenzoyl-[ansamycin polyketide synthase]; O-[S-(3-hydroxy-5-benzoyl)pantetheine-4'-phosphoryl]serine residue; a 1-(3-amino-5-hydroxyphenyl)ethan-1-one -[PKS-acp]; a 3-amino-5-hydroxybenzoyl-[PKS-acp] starter unit

MetaCyc Amino-Hydroxybenzoyl-Acps; ChEBI 144967

Formed in:
- ATP + AHBA + Polyketide-ACP-Proteins <=> PPi + AMP + Amino-Hydroxybenzoyl-Acps (rxn25686)
- ATP + AHBA + an ansamycin polyketide synthase <=> PPi + AMP + Amino-Hydroxybenzoyl-Acps (rxn57892)
Consumed in:
- NADPH + 4 H+ + Malonyl-CoA + 2 D-methylmalonyl-CoA + Amino-Hydroxybenzoyl-Acps <=> NADP + 3 CoA + 3 CO2 + Rifamycin-Tetraketide-Acps (rxn25687)